Curated chemical-gene interactions, Comparative Toxicogenomics Database
Organism: Danio rerio

The compound results in decreased expression of mRNA:
- fabp1b.1, pdx1, pparaa, pparg, prss1 (PMID 34302850)

The compound results in increased expression of mRNA:
- gcga (PMID 34302850)

Effects on cell and tissue processes:
- the compound affects embryo development, in Body Regions (PMID 34302850)
- the compound affects embryo development, in Yolk Sac (PMID 34302850)
- [the compound affects embryo development] which affects pancreas development, in Body Regions, Pancreas (PMID 34302850)
- [the compound affects embryo development] which affects pancreas development, in Body Regions, Pancreas, Exocrine (PMID 34302850)
- the compound affects lipid metabolic process, in Embryo, Nonmammalian (PMID 34302850)
- [the compound affects lipid metabolic process] which results in decreased abundance of Lipids, in Embryo, Nonmammalian (PMID 34302850)
- the compound affects pancreas development, in Embryo, Nonmammalian, Pancreas (PMID 34302850)
- the compound affects pancreas development, in Embryo, Nonmammalian, Pancreas, Exocrine (PMID 34302850)
- 4-chloro-N-(2-((5-trifluoromethyl-2-pyridyl)sulfonyl)ethyl)benzamide inhibits the reaction [the compound results in increased positive regulation of sequestering of triglyceride], in Adipose Tissue, White (PMID 26812627)
- the compound results in increased positive regulation of sequestering of triglyceride, in Adipose Tissue, White (PMID 26812627)

Compound: GW 501516 (MeSH C425931)
